Organism: Homo sapiens
Source: TRRUST v2
Content: regulatory links found by sentence-based text mining and checked by hand

Repressed targets (4):
- BAX (BCL2 associated X, apoptosis regulator): PMID 15851483
- CDKN1A (cyclin dependent kinase inhibitor 1A): PMID 15851483
- E2F1 (E2F transcription factor 1): PMID 24344198
- MDM2 (MDM2 proto-oncogene): PMID 15851483

Transcription factor: ELL (elongation factor for RNA polymerase II)
